Candidate Homo sapiens genes, from OCR of the figure and alias matching: NDUFAB1, CPAT1, HSD17B8, ELDR, PIKFYVE

Caption: Molecular structure of triclosan and type II fatty acid synthesis. (A) Chemical structure of triclosan, 2,4,4′-trichloro-2′-hydroxydiphenyl ether. (B) Type II fatty acid synthesis (FASII) pathway. Triclosan is known to disrupt FASII by inhibiting FabI. However, FabV is more resistant to triclosan. ACP, acyl carrier protein; CoA, coenzyme A.
Paper: Triclosan Is an Aminoglycoside Adjuvant for Eradication of Pseudomonas aeruginosa Biofilms. Michael M. Maiden, et al. Antimicrob Agents Chemother. 2018 Jun;62(6):e00146-18. PMC5971565, F1
Pathway figure: Molecular structure of triclosan and type II fatty acid synthesis
